MNXR185914: reaction in the MetaNetX namespace

Reaction: (6R)-L-erythro-5,6,7,8-tetrahydrobiopterin (MNXM1364259) + anthranilate (MNXM188) + O2 (MNXM735438) = L-erythro-7,8-dihydrobiopterin (MNXM723641) + H2O (WATER)
Not balanced or not checked.
Compounds:
- (6R)-L-erythro-5,6,7,8-tetrahydrobiopterin (MNXM1364259; chebi:59560), C9H15N5O3, charge 0, SMILES C[C@H](O)[C@H](O)[C@H]1CNC2=C(N1)C(=O)NC(N)=N2
- anthranilate (MNXM188; chebi:16567), C7H6NO2, charge -1, SMILES NC1=C(C(=O)[O-])C=CC=C1
- O2 (MNXM735438; chebi:15379), O2, charge 0, SMILES O=O
- L-erythro-7,8-dihydrobiopterin (MNXM723641; chebi:43029), C9H13N5O3, charge 0, SMILES C[C@H](O)[C@H](O)C1=NC2=C(NC1)NC(N)=NC2=O
- H2O (WATER; mnx:WATER), H2O, charge 0, SMILES [H]O[H]
EC numbers: 1.14.16.3 (Deleted entry)

The same reaction in each source database:
- ModelSEED rxn44747: O2 + Anthranilate + Tetrahydrobiopterin = H2O + 7,8-Dihydrobiopterin
